# Targets of STP1

Organism: Saccharomyces cerevisiae S288C
Source: Saccharomyces Genome Database

Activated targets (1):
- AGP1 (YCL025C), amino acid transporter AGP1: LacZ transcript localization

Regulator gene: YDR463W, Stp1p
